Popular signaling pathway in the research of primary mediastinal large B-cell lymphoma
Primary Mediastinal B-Cell Lymphoma: Novel Precision Therapies and Future Directions. Huan Chen, et al. Front Oncol. 2021;11:654854. PMC8044947, F1

A popular signaling pathway in the research of primary mediastinal large B-cell lymphoma.

Automatic matches of the figure's words to Homo sapiens gene names (unchecked): B2M, STAT6, SOCS1, IL4R, JAK2, PTPN1
